Vitamin B6 metabolism

Organism: multiple species (generic pathway)
Source: PANTHER Pathway P02787

Vitamin B6 is a collective name fore three substituted pyridines - pyridoxal, pyridoxol, and pyridoxamine. Pyridoxal carries an aldehyde group (-CHO) at C-4. Pyridoxol is the corresponding alcohol (-CH2OH), and pyridoxamine the homologous amine (-CH2NH2). The active form of vitamin B6, pyridoxal phosphate, is the most important coenzyme in amino acid metabolism. Glycogen phosphorylase, the enzyme catalyzing glycogen degradation, also contains pyridoxal phosphate. Vitamin B6 deficiency is very rare.
Website=KEGG - Kyoto Encyclopedia of Genes and Genomes http://www.genome.jp/kegg/
Reference: Biochemiscal Pathways - An Atlas of Biochemistry and Molecular Biology Edited by Gerhard Michal
Reference: Color Atlas of Biochemistry by Jan Koolman and Klaus-Heinrich Rohm
Reference: Human Metabolism by Ramsey Bronk

Steps (the source gives no order; links and order are inferred where one step's product is used by another):

Reaction 1: Known transition omitted
Equation: D-Erythrose 4-phosphate → 4-Phospho D-erythronate
Followed by: step 2

Reaction 2: Known transition omitted
Equation: 4-Phospho D-erythronate → 2-Oxo-3-hydroxy 4-phosphobutaonate
Followed by: step 3

Reaction 3: State transition
Equation: 2-Oxo-3-hydroxy 4-phosphobutaonate → O-Phospho 4-hydroxy L-threonine
Followed by: step 5, step 4, step 7

Reaction 4: State transition
Equation: O-Phospho 4-hydroxy L-threonine → 2-Oxo-3-hydroxy 4-phosphobutaonate
Enzyme or catalyst: Phosphoserine transaminase
Where:
  Phosphoserine transaminase: family of Homo sapiens PSAT1; Arabidopsis thaliana PSAT1; Bacillus subtilis subsp. subtilis str. 168 serC; Bos taurus PSAT1; Escherichia coli K-12 serC; Macaca mulatta PSAT1; Mus musculus Psat1; Rattus norvegicus Psat1; Saccharomyces cerevisiae S288C SER1
Followed by: step 3

Reaction 5: State transition
Equation: O-Phospho 4-hydroxy L-threonine → 3-Amino-2-oxopropyl phosphate
Enzyme or catalyst: 4-hydroxythreonine-4-phosphate dehydrogenase
Followed by: step 6

Reaction 6: State transition
Equation: 3-Amino-2-oxopropyl phosphate → Pyridoxine phosphate
Followed by: step 10, step 11

Reaction 7: State transition
Equation: O-Phospho 4-hydroxy L-threonine → 4-Hydroxy L-threonine
Enzyme or catalyst: Threonine synthase
Where:
  Threonine synthase: family of Aquifex aeolicus VF5 thrC2, thrC1; Cryptococcus deneoformans JEC21 CNB01150; Deinococcus radiodurans R1 = ATCC 13939 = DSM 20539 DR_A0360; Eremothecium gossypii ATCC 10895 THR4; Escherichia coli K-12 thrC; Methanocaldococcus jannaschii DSM 2661 thrC; Neurospora crassa OR74A NCU03425; Pseudomonas aeruginosa PAO1 thrC; Saccharolobus solfataricus P2 thrC-2; Saccharomyces cerevisiae S288C THR4; Schizosaccharomyces pombe 972h- thrc
Followed by: step 8

Reaction 8: Known transition omitted
Equation: 4-Hydroxy L-threonine → Pyridoxine

Reaction 9: State transition
Equation: Pyridoxine → Pyridoxine phosphate
Followed by: step 10, step 11

Reaction 10: State transition
Equation: Pyridoxine phosphate → Pyridoxal 5-phosphate
Enzyme or catalyst: Pyridoxamine phosphate oxidase
Where:
  Pyridoxamine phosphate oxidase: family of Homo sapiens PNPO; Arabidopsis thaliana PPOX1; Bos taurus PNPO; Canis lupus familiaris PNPO; Deinococcus radiodurans R1 = ATCC 13939 = DSM 20539 pdxH; Escherichia coli K-12 pdxH; Macaca mulatta PNPO; Mus musculus Pnpo; Mycobacterium tuberculosis H37Rv pdxH; Pan troglodytes PNPO; Pseudomonas aeruginosa PAO1 pdxH; Saccharomyces cerevisiae S288C PDX3; Schizosaccharomyces pombe 972h- SPAC1093.02; Streptomyces coelicolor A3(2) pdxH; Synechocystis sp. PCC 6803 substr. Kazusa pdxH
Followed by: step 29, step 26

Reaction 11: State transition
Equation: Pyridoxine phosphate → Pyridoxine
Enzyme or catalyst: Pyridoxal kinase
Where:
  Pyridoxal kinase: family of Homo sapiens PDXK; Arabidopsis thaliana PK; Bos taurus PDXK; Deinococcus radiodurans R1 = ATCC 13939 = DSM 20539 pdxY; Dictyostelium discoideum pykA; Escherichia coli K-12 pdxK, pdxY; Macaca mulatta PDXK; Mus musculus Pdxk; Pan troglodytes PDXK; Pseudomonas aeruginosa PAO1 pdxY; Rattus norvegicus Pdxk, Pdxkl1; Schizosaccharomyces pombe 972h- SPCC18.10, SPAC6F6.11c; Trypanosoma brucei brucei TREU927 Tb06.5F5.240

Reaction 12: State transition
Equation: Pyridoxal → 4-Pyridoxolactone
Followed by: step 13, step 14

Reaction 13: State transition
Equation: 4-Pyridoxolactone → 4-Pyridoxate
Enzyme or catalyst: Pyridoxalactonase
Followed by: step 22, step 17

Reaction 14: State transition
Equation: 4-Pyridoxolactone → Pyridoxal
Enzyme or catalyst: Pyridoxal 4-dehydrogenase

Reaction 15: State transition
Equation: Pyridoxal → Pyridoxal 5-phosphate
Followed by: step 29, step 26

Reaction 16: State transition
Equation: Pyridoxal → 4-Pyridoxate
Enzyme or catalyst: Pyridoxal oxiadase
Followed by: step 22, step 17

Reaction 17: Known transition omitted
Equation: 4-Pyridoxate → 2-Methyl-3-Hydroxy-5-formylpyridine-4-carboxylate
Followed by: step 18

Reaction 18: Known transition omitted
Equation: 2-Methyl-3-Hydroxy-5-formylpyridine-4-carboxylate → 3-Hydroxy-2 methylpyridine-4,5-dicarboxylate
Followed by: step 19

Reaction 19: State transition
Equation: 3-Hydroxy-2 methylpyridine-4,5-dicarboxylate → 3-Hydroxy-2 methylpyridine-5-carboxylate
Enzyme or catalyst: 3-Hydroxy-2-methylpyridine 4,5-dicarboxylate 4-decarboxylase
Followed by: step 20

Reaction 20: State transition
Equation: 3-Hydroxy-2 methylpyridine-5-carboxylate → 2-(Acetamidomethylene) succinate
Enzyme or catalyst: 3-Hydroxy-2-methylpyridine carboxylate dioxygenase
Followed by: step 21

Reaction 21: State transition
Equation: 2-(Acetamidomethylene) succinate → Succinate semialdehyde
Enzyme or catalyst: 2-(Acetamidomethylene) succinate hydrolase

Reaction 22: Known transition omitted
Equation: 4-Pyridoxate → Excretion

Reaction 23: State transition
Equation: Pyridoxal → Pyridoxamine
Followed by: step 28, step 24

Reaction 24: State transition
Equation: Pyridoxamine → Pyridoxamine 5-phosphate
Followed by: step 25, step 27

Reaction 25: State transition
Equation: Pyridoxamine 5-phosphate → Pyridoxal 5-phosphate
Enzyme or catalyst: Pyridoxamine phosphate oxidase
Followed by: step 29, step 26

Reaction 26: State transition
Equation: 2-Oxoglutarate + Pyruvate + Pyridoxal 5-phosphate → Pyridoxamine 5-phosphate + D-Glutamate + D-Alanine
Enzyme or catalyst: Pyridoxamine phosphate transaminase
Followed by: step 25, step 27

Reaction 27: State transition
Equation: Pyridoxamine 5-phosphate → Pyridoxamine
Enzyme or catalyst: Pyridoxal kinase
Followed by: step 28, step 24

Reaction 28: State transition
Equation: Pyridoxamine → Pyridoxal
Enzyme or catalyst: Pyrodoxamine pyruvate transaminase | Pyridoxamine oxaloacetate transaminase | Pyridoxamine phosphate oxidase | Pyridoxamine phosphate transaminase

Reaction 29: State transition
Equation: Pyridoxal 5-phosphate → Pyridoxal
Enzyme or catalyst: Pyridoxal kinase

Reaction 30: State transition
Equation: Pyridoxine → Isopyridoxal
Enzyme or catalyst: Pyridoxine 5-dehydrogenase
Followed by: step 31

Reaction 31: Known transition omitted
Equation: Isopyridoxal → 5-Pyridoxolactone
Followed by: step 32

Reaction 32: Known transition omitted
Equation: 5-Pyridoxolactone → 3-Hydroxy-4-hydroxymethyl-2-methylpyridine 5-carboxylate
Followed by: step 33

Reaction 33: State transition
Equation: 3-Hydroxy-4-hydroxymethyl-2-methylpyridine 5-carboxylate → 2-(Acetamidomethylene) 3-hydroxymethyl succinate
Enzyme or catalyst: 5-pyridoxate dioxygenase
Followed by: step 34

Reaction 34: State transition
Equation: 2-(Acetamidomethylene) 3-hydroxymethyl succinate → Alpha-Hydroxymethyl succinate semialdehyde
Enzyme or catalyst: 2-(hydroxymethyl) 3-(acetamidomethylene) succinate hydrolase

Reaction 35: Known transition omitted
Equation: Glycoaldehyde → Pyridoxine

Reaction 36: State transition
Equation: Pyridoxine → Pyridoxal
Enzyme or catalyst: Pyridoxine 4-oxidase | Pyridoxamine phosphate oxidase
Regulated by: Pyridoxine 4-dehydrogenase

Reaction 37: State transition
Equation: Pyridoxal → Pyridoxine

Participating genes (3): PDXK, PNPO, PSAT1